Organism: Homo sapiens

Regulation collected from pathway and interaction resources:
1. Signalling regulators without a cited paper, each activates [this gene product]: CLK2, DDR1 [Wang]
2. AR (Androgen receptor) regulates transcription of [this gene product] [HTRIdb; PMID 20610535]

Intercellular roles and location: intracellular

Target: ZNF32
Identifier: P17041
Protein name: Zinc finger protein 32